Ortholog: limulus clotting factor B
KEGG ortholog K22080
EC: 3.4.21.85
